Compound: tRNA(Asn)
KEGG compound C01637

[Reactions]
ATP + L-Aspartate + tRNA(Asn) <=> AMP + Diphosphate + L-Aspartyl-tRNA(Asn) (R03647, EC 6.1.1.23)
ATP + L-Asparagine + tRNA(Asn) <=> AMP + Diphosphate + L-Asparaginyl-tRNA(Asn) (R03648, EC 6.1.1.22)

[Comment]
Generic compound in reaction hierarchy

[Cross-references]
PubChem: 4786
ChEBI: 29172
